proteasome complex

Organism: Homo sapiens
Source: BioCarta (as imported by the Pathway Interaction Database) proteasomepathway

Outcomes:
- degradation: positive regulators: 26S Proteasome

Steps (the source gives no order; links and order are inferred where one step's product is used by another), forming a cycle whose starting point here is arbitrary:

Step 1
Inputs: E2 (UBE2A) + E1/ubiquitin
Outputs: E2/ubiquitin + E1 (UBA1)
Where:
  E1/ubiquitin = complex of ubiquitin, E1 (UBA1)
  E2/ubiquitin = complex of ubiquitin, E2 (UBE2A)
Leads to: step 2, step 3

Step 2
Inputs: E2/ubiquitin + Substrate
Outputs: E2 (UBE2A) + Substrate/ubiquitin
Enzyme or catalyst: E3 (UBE3A)
Where:
  Substrate/ubiquitin = complex of ubiquitin, Substrate
Leads to: step 1

Step 3: Complex assembly
Inputs: E1 (UBA1) + ubiquitin + atp
Outputs: E1/ubiquitin + adp
Leads to: step 1

Step 4: Complex assembly
Inputs: PA700 base + PA700 lid
Outputs: PA700 Activator
Where:
  PA700 base = complex of Rpt6, Rpt5, Rpt1, Rpn10 (PSMD4), RPN2, Rpt3, Rpt2, Rpt4, RPN1
  PA700 lid = complex of Rpn9, Rpn8, Rpn12, Rpn5 (PSMD12), Rpn3 (PSMD3), Rpn6 (PSMD11), Rpn7, Rpn11 (PSMD14)
  PA700 Activator = complex of Rpn12, Rpn5 (PSMD12), Rpn3 (PSMD3), Rpn6 (PSMD11), Rpn7, Rpt1, RPN2, Rpn9, Rpn8, Rpt6, Rpt5, Rpn11 (PSMD14), Rpn10 (PSMD4), Rpt3, Rpt2, RPN1, Rpt4
Leads to: step 6, step 5

Step 5: Complex assembly
Inputs: 2 PA700 Activator + 20S Proteasome
Outputs: 26S Proteasome
Where:
  20S Proteasome = complex of macropain (PSMA1), 20S beta-1 (PSMB1), 20S alpha-7 (PSMA7), 20S beta-2 (PSMB2), 20S beta-5 (PSMB5), 20S beta-4 (PSMB4), 20S alpha-6 (PSMA6), 20S beta-6 (PSMB6), 20S alpha-2 (PSMA2), 20S alpha-5 (PSMA5), 20S alpha-4 (PSMA4), 20S beta-3 (PSMB3), 20S alpha-3 (PSMA3), 20S beta-7 (PSMB7)
  26S Proteasome = complex of 2 Rpn12, 2 Rpn5 (PSMD12), macropain (PSMA1), 2 Rpn3 (PSMD3), 2 Rpn6 (PSMD11), 20S beta-1 (PSMB1), 2 Rpn7, 20S alpha-7 (PSMA7), 2 Rpt1, 2 RPN2, 20S beta-2 (PSMB2), 2 Rpn9, 20S beta-5 (PSMB5), 20S alpha-6 (PSMA6), 20S beta-4 (PSMB4), 2 Rpn8, 20S beta-6 (PSMB6), 2 Rpt6, 20S alpha-2 (PSMA2), 20S alpha-4 (PSMA4), 20S alpha-5 (PSMA5), 2 Rpt5, 20S beta-3 (PSMB3), 2 Rpn11 (PSMD14), 20S alpha-3 (PSMA3), 2 Rpn10 (PSMD4), 2 Rpt2, 2 Rpt3, 20S beta-7 (PSMB7), 2 Rpt4, 2 RPN1
Leads to: degradation

Step 6: Complex assembly
Inputs: PA-28 Activator + PA700 Activator + 20S Proteasome
Outputs: Hybrid Proteasome
Where:
  Hybrid Proteasome = complex of Rpn12, Rpn5 (PSMD12), Rpn3 (PSMD3), 20S alpha-7 (PSMA7), 20S beta-5 (PSMB5), 20S beta-4 (PSMB4), 20S alpha-6 (PSMA6), Rpn8, 20S alpha-2 (PSMA2), 20S alpha-5 (PSMA5), 20S alpha-4 (PSMA4), 20S alpha-3 (PSMA3), RPN1, macropain (PSMA1), Rpn6 (PSMD11), 20S beta-1 (PSMB1), Rpn7, Rpt1, RPN2, 20S beta-2 (PSMB2), PA-28 Activator, Rpn9, Rpt6, 20S beta-6 (PSMB6), Rpt5, 20S beta-3 (PSMB3), Rpn11 (PSMD14), Rpn10 (PSMD4), Rpt3, Rpt2, Rpt4, 20S beta-7 (PSMB7)

Step 7: Complex assembly
Inputs: 2 PA-28 Activator + 20S Proteasome
Outputs: PA28 Proteasome
Where:
  PA28 Proteasome = complex of 20S alpha-7 (PSMA7), 20S beta-4 (PSMB4), 20S alpha-6 (PSMA6), 20S beta-5 (PSMB5), 20S alpha-2 (PSMA2), 20S alpha-5 (PSMA5), 20S alpha-4 (PSMA4), 20S alpha-3 (PSMA3), macropain (PSMA1), 20S beta-1 (PSMB1), 20S beta-2 (PSMB2), 2 PA-28 Activator, 20S beta-6 (PSMB6), 20S beta-3 (PSMB3), 20S beta-7 (PSMB7)

Genes (24): PSMA1, PSMA2, PSMA3, PSMA4, PSMA5, PSMA6, PSMA7, PSMB1, PSMB2, PSMB3, PSMB4, PSMB5, PSMB6, PSMB7, PSMD11, PSMD12, PSMD14, PSMD3, PSMD4, RPN1, RPN2, UBA1, UBE2A, UBE3A